A biochemical reaction

Equation
CDP-4-dehydro-3,6-dideoxy-D-glucose + NAD+ + H2O <=> CDP-4-dehydro-6-deoxy-D-glucose + NADH + H+

Compounds
  H2O (C00001, H2O)
  NAD+ (C00003, C21H28N7O14P2)
  NADH (C00004, C21H29N7O14P2)
  H+ (C00080, H)
  CDP-4-dehydro-6-deoxy-D-glucose (C01219, C15H23N3O15P2)
  CDP-4-dehydro-3,6-dideoxy-D-glucose (C04297, C15H23N3O14P2)

Substrate-product pairs
  NAD+ / NADH (RC00001)
  CDP-4-dehydro-6-deoxy-D-glucose / CDP-4-dehydro-3,6-dideoxy-D-glucose (RC00230)

Pathways
  Biosynthesis of various nucleotide sugars (map00541)
  Metabolic pathways (map01100)
  Biosynthesis of nucleotide sugars (map01250)

Modules
  CDP-Tyv biosynthesis, Glc-1P => CDP-Par => CDP-Tyv (M01029)
  CDP-Abe biosynthesis, Glc-1P => CDP-Abe (M01030)
  CDP-Asc biosynthesis, Glc-1P => CDP-Asc (M01031)

The reaction described above: CDP-4-dehydro-3,6-dideoxy-D-glucose:NAD+ 3-oxydoreductase
KEGG reaction R03391

Enzymes
  CDP-4-dehydro-6-deoxyglucose reductase (EC 1.17.1.1)

Orthologs
  CDP-4-dehydro-6-deoxyglucose reductase, E3 (ascD, ddhD, K00523)
  CDP-4-dehydro-6-deoxyglucose reductase, E1 (ascC, ddhC, K12452)

Comment
  NADP+ (see R03392)
  multi-step reaction

Cross-references
  RHEA: 19656
